Kinetic measurements of one enzymatic reaction
Ovis aries: prostaglandin-endoperoxide synthase (EC 1.14.99.1).
  - forward direction; rate law Michaelis-Menten; recombinant; pH 8, 4 °C; concentration(Guaiacol) 0.0045 M, Km(t-Butylhydroperoxide) 0.015 ± 0.003 M, kcat/Km(t-Butylhydroperoxide) 2300 M^-1 s^-1, concentration(t-Butylhydroperoxide) 0 to 0.01 M, concentration(unknown compound) 3.8e-08 M, kcat 35 ± 4.2 s^-1

Reaction: Guaiacol + t-Butylhydroperoxide <-> H2O + t-Butanol + 3,3'-Dimethoxydipheno-4,4'-quinone (SABIO-RK)